DUSP7 (dual specificity phosphatase 7)
Signalling relations curated in SPIKE. Organism: Homo sapiens.

- Interacts with: GHR [PMID 12907755]